# HTH-type transcriptional activator TtdR (ttdR, b3060, UniProt P45463)

Organism: Escherichia coli K-12 MG1655
General function: transcription, DNA-templated
Specific function: Positive regulator required for L-tartrate-dependent anaerobic growth on glycerol. Induces expression of the ttdA-ttdB-ygjE operon.

## Gene Ontology
Function: DNA binding; positive regulation of transcription, DNA-templated; sequence-specific DNA binding transcription factor activity; transcription, DNA-templated